SphR regulon
Synechococcus sp. WH 8102, RegPrecise 3

Biological process: Phosphate metabolism
Effector: Inorganic phosphate
Regulator family: OmpR
Regulator locus tag: SYNW0947
Regulog: SphR - Cyanobacteria
Regulator type: Transcription factor
Regulation mode: repressor (activator)
Size: 1 genes in 1 operons
Method: comparative genomics reconstruction; positions are relative to the first gene's start codon

Regulated operons:
Operon phoA1
  Site: TTTGATCA-(3)-CTTAAACT-(3)-CCTAACTT at -78 (score 9.2)
  phoA1 (SYNW2391): Alkaline phosphatase
